Organism: Vibrio campbellii (strain ATCC BAA-1116)

Member: Fructose-1,6-bisphosphatase class 1, gene fbp (VIBHAR_00785), UniProt A7MWE4, EC 3.1.3.11
  beta-D-fructose 1,6-bisphosphate + H2O = beta-D-fructose 6-phosphate + phosphate [RHEA:11064]
  Cofactors: Mg(2+)
  Location: Cytoplasm
  Evidence for the pathway: by sequence model
Member: Phosphoenolpyruvate carboxykinase (ATP), gene pckA (VIBHAR_00597), UniProt A7MZB2, EC 4.1.1.49
  oxaloacetate + ATP = phosphoenolpyruvate + ADP + CO2 [RHEA:18617]
  Cofactors: Mn(2+)
  Location: Cytoplasm
  Function: Involved in the gluconeogenesis. Catalyzes the conversion of oxaloacetate (OAA) to phosphoenolpyruvate (PEP) through direct phosphoryl transfer between the nucleoside triphosphate and OAA.
  Evidence for the pathway: by sequence model
Member: Glucose-6-phosphate isomerase, gene pgi (VIBHAR_00012), UniProt A7MSY9, EC 5.3.1.9
  alpha-D-glucose 6-phosphate = beta-D-fructose 6-phosphate [RHEA:11816]
  Location: Cytoplasm
  Function: Catalyzes the reversible isomerization of glucose-6-phosphate to fructose-6-phosphate.
  Evidence for the pathway: by sequence model

Pathway: gluconeogenesis (carbohydrate biosynthesis) in Vibrio campbellii (strain ATCC BAA-1116).
